SREBF2: innate immunity interactions
Curated in InnateDB. Organism: Homo sapiens.

SREBF2 directly interacts with PLA2G6 promoter (direct interaction; PLA2G6 DNA). electrophoretic mobility shift assay, PMID 15450207